Organism: Homo sapiens

Regulation collected from pathway and interaction resources:
1. MAP2K3 (Dual specificity mitogen-activated protein kinase kinase 3) activates [this gene product] [ACSN, Cui2007, KEGG-MEDICUS, NCI-PID, PhosphoSite, SIGNOR, SignaLink3, Wang, dbPTM, iPTMnet; PMID 11274345, 12738796, 18855897, 21614932, 9790884, 10066767, 11242034, 23331499, 18083107, 9374491]
2. MAP2K6 (Dual specificity mitogen-activated protein kinase kinase 6) activates [this gene product] [ACSN, Cui2007, HPRD, KEGG-MEDICUS, PhosphoPoint, PhosphoSite, Reactome, SIGNOR, SignaLink3, Wang, iPTMnet; PMID 11274345, 12738796, 18855897, 21614932, 9218798, 10201954, 10066767, 11242034, 8663074, 23331499]
3. EEF2K (Eukaryotic elongation factor 2 kinase) acts on [this gene product] [HPRD, PhosphoPoint; PMID 11500363, 12171600]
4. MAPK8IP2 (C-Jun-amino-terminal kinase-interacting protein 2) activates [this gene product] [SignaLink3; PMID 12244047, 23331499]
5. MAPKAPK3 (MAP kinase-activated protein kinase 3) acts on [this gene product] [HPRD, PhosphoPoint, SPIKE; PMID 9207191, 16189514]
6. DUSP1 (Dual specificity protein phosphatase 1) inhibits [this gene product] [ACSN, Cui2007, Wang; PMID 11359773]
7. DUSP10 (Dual specificity protein phosphatase 10) inhibits [this gene product] [ACSN, Cui2007, Wang; PMID 11359773]
8. DUSP16 (Dual specificity protein phosphatase 16) inhibits [this gene product] [ACSN, Wang; PMID 11359773]
9. DUSP6 (Dual specificity protein phosphatase 6) inhibits [this gene product] [ACSN, Wang; PMID 11359773]
10. MAP2K4 (Dual specificity mitogen-activated protein kinase kinase 4) activates [this gene product] [KEGG-MEDICUS, SIGNOR, Wang; PMID 10066767]
11. MAP2K7 (Dual specificity mitogen-activated protein kinase kinase 7) activates [this gene product] [KEGG-MEDICUS, SIGNOR, Wang; PMID 10066767]
12. MAPKAPK5 (MAP kinase-activated protein kinase 5) acts on [this gene product] [HPRD, InnateDB, PhosphoPoint; PMID 9628874]
13. Signalling regulators without a cited paper, each activates [this gene product]: CDC42, CYBA, CYBB, NCF1, NCF2, NCF4, NOX1, NOX3, PGR, ZAP70 [Wang]; MAP2K1, MAP2K2 [KEGG-MEDICUS]
14. Signalling regulators without a cited paper, each inhibits [this gene product]: DUSP14, DUSP2, DUSP3, DUSP4, DUSP5, DUSP7, DUSP8, DUSP9, PTPN5, PTPN7, PTPRR [Wang]
15. FOXP3 (Forkhead box protein P3) regulates transcription of [this gene product] [HTRIdb; PMID 20554955]
16. hsa-miR-155* targets the mRNA of [this gene product] [ncRDeathDB; PMID 25535908]
17. hsa-miR-155-5p targets the mRNA of [this gene product] [ncRDeathDB; PMID 25535908]
18. Small molecules without a cited paper, each acts on [this gene product]: 216239 [CancerDrugsDB]
19. Phosphorylation at Thr180 by MAP2K3 [NCI-PID, PhosphoSite, SIGNOR, dbPTM; PMID 9790884, 10066767, 9374491]; MAP2K6 [HPRD, KEA, PhosphoSite, Reactome, SIGNOR; PMID 9218798, 10066767]; MAP2K7 [SIGNOR; PMID 10066767]; MAP2K4 [SIGNOR; PMID 10066767]
20. Phosphorylation at Tyr182 by MAP2K3 [NCI-PID, PhosphoSite, SIGNOR, dbPTM; PMID 9790884, 10066767, 18083107, 9374491]; MAP2K6 [PhosphoSite, Reactome, SIGNOR; PMID 10066767]; MAP2K7 [SIGNOR; PMID 10066767]; MAP2K4 [SIGNOR; PMID 10066767]

Intercellular roles and location: intracellular, receptor
SignaLink pathways: Receptor tyrosine kinase; Toll-like receptor

Target: MAPK13
Identifier: O15264
Protein name: Mitogen-activated protein kinase 13